Automatic matches of the figure's words to Homo sapiens gene names (unchecked): RHEB, TSC2, TSC1, DEPTOR, PTEN, PDK1, FOXO3
Automatic matches of the figure's words to Mus musculus gene names (unchecked): ras, Rheb, Tsc2, Tsc1, Mtor, Deptor, Pten, Pdk1, Rictor, Foxo3

Caption: The PI3K/Akt/mTOR signaling pathway and signaling pathway of mTORC1 and mTORC2. Schematic illustration of the molecular components and signaling events related to the PI3K/Akt/mTOR signaling pathway and its main downstream effectors. Schematic showing the main molecular components and signals sensed by mTORC1 and mTORC2 and the processes they regulate to control main cellular events, including growth, protein synthesis, metabolism, survival and proliferation. mTOR, mechanistic target of rapamycin; PI3K, phosphoinositide 3 kinase; mTORC1, mTOR complex 1; mTORC2, mTOR complex 2; RAPTOR, regulatory-associated protein of mTOR; RICTOR, rapamycin-insensitive companion of mTOR; mSIN1, mammalian stress-activated protein kinase interacting protein; eIF4E, eukaryotic initiation factor 4E; 4EBP1, eIF4E -binding protein 1; S6K1, S6 kinase 1; HIF-1α, Hypoxia Inducible Factor 1α; PKC, Protein kinase C; AMPK, AMP activated protein kinase; SGK1, glucocorticoid regulated kinase 1; FKBP12, FK506 Binding Protein 12; LKB1, liver kinase B1; DEPTOR, DEP-containing mTOR interacting protein; mLST8, mammalian lethal with Sec13 protein; RAPTOR, regulatory-associated protein of mTOR; PRAS40, proline-rich AKT substrate 40 kDa; mSin1, mammalian stress-activated protein kinase (SAPK)-interacting protein 1; Rheb, RAs homologue enriched in brain; TSC, tuberous sclerosis complex; GSK3, Glycogen synthase kinase-3; PDK1, Phosphoinositide-dependent Kinase 1; FOXO3, Forkhead box family transcription factors 3; PTEN, phosphatase and tensin homologue; REDD1, regulated in development and DNA damage responses 1.
Paper: mTOR-Mediated Regulation of Immune Responses in Cancer and Tumor Microenvironment. Sahar Mafi, et al. Front Immunol. 2021;12:774103. PMC8894239, F1
Pathway figure: mTOR-Mediated Regulation of Immune Responses in Cancer and Tumor Microenvironment
